Biosynthetic pathway for lacto-N-tetraose (LNT) production from lactose as the sole carbon source, enabled by modulation of lacZ expression
Lacto-N-tetraose Biosynthesis from Lactose via Metabolically Rewired Escherichia coli. Dileep Sai Kumar Palur, et al. Metab Eng. 2026 Mar;94(NA). PMC12925824, F1

Deleted enzymes are shown in green; additionally expressed enzymes in red; and enzymes involved in UDP-sugar biosynthesis in blue. The green arrow indicates the reaction: UDP-α-D-glucose + α-D-galactose 1-phosphate ↔ UDP-α-D-galactose + α-D-glucose 1-phosphate

Possible Homo sapiens genes, matched automatically to the figure's text: GALM, GALT, GALE
